mir462 (ZFIN:ZDB-MIRNAG-090929-170)
GO-CAM causal activity model. Organism: Danio rerio.

Annotated activities:
- dre-mir-462 acts causally upstream of or within miRNA-mediated post-transcriptional gene silencing [PMID 26265472]
- dre-mir-462 acts causally upstream of or within negative regulation of cell population proliferation [PMID 26265472]
- dre-mir-462 acts causally upstream of or within positive regulation of apoptotic process [PMID 26265472]